MNXR169074: reaction in the MetaNetX namespace

Reaction: N(6)-glutaryl-L-lysyl-[protein] (MNXM1090376) + NAD(+) (MNXM8) + H2O (WATER) = L-lysyl-[protein] (MNXM1091310) + 2''-O-glutaryl-ADP-D-ribose (MNXM163135) + nicotinamide (MNXM216)
Not balanced or not checked.
Compounds:
- N(6)-glutaryl-L-lysyl-[protein] (MNXM1090376; rheaG:11875)
- NAD(+) (MNXM8; chebi:57540), C21H26N7O14P2, charge -1, SMILES NC(=O)C1=CC=C[N+]([C@@H]2O[C@H](COP(=O)([O-])OP(=O)([O-])OC[C@H]3O[C@@H](N4C=NC5=C4N=CN=C5N)[C@H](O)[C@@H]3O)[C@@H](O)[C@H]2O)=C1
- H2O (WATER; mnx:WATER), H2O, charge 0, SMILES [H]O[H]
- L-lysyl-[protein] (MNXM1091310; rheaG:9752)
- 2''-O-glutaryl-ADP-D-ribose (MNXM163135; chebi:87829), C20H26N5O17P2, charge -3, SMILES NC1=C2N=CN([C@@H]3O[C@H](COP(=O)([O-])OP(=O)([O-])OC[C@H]4OC(O)[C@H](OC(=O)CCCC(=O)[O-])[C@@H]4O)[C@@H](O)[C@H]3O)C2=NC=N1
- nicotinamide (MNXM216; chebi:17154), C6H6N2O, charge 0, SMILES NC(=O)C1=CC=CN=C1

The same reaction in each source database:
- Rhea 47664: N(6)-glutaryl-L-lysyl-[protein] + NAD(+) + H2O = 2''-O-glutaryl-ADP-D-ribose + nicotinamide + L-lysyl-[protein]
